MNXR167988: reaction in the MetaNetX namespace

Reaction: hexadecanoate + H(+) + 2-(5Z,8Z,11Z,14Z)-eicosatetraenoyl-sn-glycero-3-phosphoethanolamine = 1-hexadecanoyl-2-(5Z,8Z,11Z,14Z-eicosatetraenoyl)-sn-glycero-3-phosphoethanolamine + H2O
Mass and charge balanced.
Compounds:
- hexadecanoate (MNXM108; chebi:7896), C16H31O2, charge -1, SMILES CCCCCCCCCCCCCCCC(=O)[O-]
- H(+) (MNXM1; mnx:PROTON), H, charge 1, SMILES [H+]
- 2-(5Z,8Z,11Z,14Z)-eicosatetraenoyl-sn-glycero-3-phosphoethanolamine (MNXM60792; chebi:76091), C25H44NO7P, charge 0, SMILES CCCCC/C=C\C/C=C\C/C=C\C/C=C\CCCC(=O)O[C@H](CO)COP(=O)([O-])OCC[NH3+]
- 1-hexadecanoyl-2-(5Z,8Z,11Z,14Z-eicosatetraenoyl)-sn-glycero-3-phosphoethanolamine (MNXM71428; chebi:73009), C41H74NO8P, charge 0, SMILES CCCCC/C=C\C/C=C\C/C=C\C/C=C\CCCC(=O)O[C@H](COC(=O)CCCCCCCCCCCCCCC)COP(=O)([O-])OCC[NH3+]
- H2O (WATER; mnx:WATER), H2O, charge 0, SMILES [H]O[H]

The same reaction in each source database:
- Rhea 41348: 1-hexadecanoyl-2-(5Z,8Z,11Z,14Z-eicosatetraenoyl)-sn-glycero-3-phosphoethanolamine + H2O = 2-(5Z,8Z,11Z,14Z)-eicosatetraenoyl-sn-glycero-3-phosphoethanolamine + hexadecanoate + H(+)
